# ST3GAL5 (Lactosylceramide alpha-2,3-sialyltransferase, Q9UNP4), Homo sapiens

Lipid metabolism enzyme curated in SwissLipids (SLP:000000868). Curated reactions: 1.

- CMP-N-acetyl-beta-neuraminate + Lactosyl ceramide (d18:1(4E)) => H+ + Ganglioside GM3 (d18:1) + CMP(2-) [RHEA:18418]